Reaction: Phosphatidylinositol(18:2(9Z,12Z)/16:0) + ATP = 1-Phosphatidyl-1D-myo-inositol 4-phosphate(18:2(9Z,12Z)/16:0) + ADP
Not balanced or not checked.
Compounds:
- Phosphatidylinositol(18:2(9Z,12Z)/16:0) (MNXM1093617; biggM:pail182n6160)
- ATP (MNXM3; chebi:30616), C10H12N5O13P3, charge -4, SMILES NC1=NC=NC2=C1N=CN2[C@@H]1O[C@H](COP(=O)([O-])OP(=O)([O-])OP(=O)([O-])[O-])[C@@H](O)[C@H]1O
- 1-Phosphatidyl-1D-myo-inositol 4-phosphate(18:2(9Z,12Z)/16:0) (MNXM1093673; biggM:pail4p182n6160)
- ADP (MNXM40333; chebi:456216), C10H12N5O10P2, charge -3, SMILES NC1=NC=NC2=C1N=CN2[C@@H]1O[C@H](COP(=O)([O-])OP(=O)([O-])[O-])[C@@H](O)[C@H]1O

The same reaction in each source database:
- BiGG: ADP C10H12N5O10P2 + H+ + 1-Phosphatidyl-1D-myo-inositol 4-phosphate(18:2(9Z,12Z)/16:0) = ATP C10H12N5O13P3 + Phosphatidylinositol(18:2(9Z,12Z)/16:0)

Names: Phosphatidylinositol 4-kinase (18:2(9Z,12Z)/16:0)

Source identifiers: BiGG PIP4K_LNA_PALM_c
MetaNetX MNXR160796
